Nucleotide Salvage Pathway in Acetobacter fabarum
Subsystem of Ankrah2021 - Genome scale metabolic model of Drosophila gut microbe Acetobacter fabarum (BioModels MODEL2002040002), a genome-scale metabolic model of Acetobacter fabarum. It holds 5 reactions and 1 gene.

- ATP + H2O => AMP + H+ + Diphosphate in the cytoplasm. Nucleoside triphosphate pyrophosphorylase (atp) (EC 3.6.1.8), encoded by HK20_03125.
- GTP + H2O => GMP + H+ + Diphosphate in the cytoplasm. Nucleoside triphosphate pyrophosphorylase (gtp) (EC 3.6.1.8), encoded by HK20_03125.
- CTP + H2O => CMP + H+ + Diphosphate in the cytoplasm. Nucleoside triphosphate pyrophosphorylase (ctp) (EC 3.6.1.8), encoded by HK20_03125.
- H2O + UTP => H+ + Diphosphate + UMP in the cytoplasm. Nucleoside triphosphate pyrophosphorylase (utp) (EC 3.6.1.8), encoded by HK20_03125.
- H2O + ITP => H+ + IMP + Diphosphate in the cytoplasm. Nucleoside triphosphate pyrophosphorylase (itp) (EC 3.6.1.8), encoded by HK20_03125.